Pathway: biotin biosynthesis
Organism: Chromohalobacter israelensis (strain ATCC BAA-138 / DSM 3043 / CIP 106854 / NCIMB 13768 / 1H11) (Chromohalobacter salexigens)

Class: Cofactor biosynthesis

Member: 8-amino-7-oxononanoate synthase, gene bioF (Csal_1166), UniProt Q1QYD6, EC 2.3.1.47
  6-carboxyhexanoyl-[ACP] + L-alanine + H(+) = (8S)-8-amino-7-oxononanoate + holo-[ACP] + CO2 [RHEA:42288]
  Cofactors: pyridoxal 5'-phosphate
  Function: Catalyzes the decarboxylative condensation of pimeloyl-[acyl-carrier protein] and L-alanine to produce 8-amino-7-oxononanoate (AON), [acyl-carrier protein], and carbon dioxide.
  Evidence for the pathway: by sequence model

Sub-pathway: biotin from 7,8-diaminononanoate
Step 1 of 2: ATP-dependent dethiobiotin synthetase BioD, gene bioD (Csal_1163), UniProt Q1QYD9, EC 6.3.3.3
  (7R,8S)-7,8-diammoniononanoate + CO2 + ATP = (4R,5S)-dethiobiotin + ADP + phosphate + 3 H(+) [RHEA:15805]
  Cofactors: Mg(2+)
  Location: Cytoplasm
  Function: Catalyzes a mechanistically unusual reaction, the ATP-dependent insertion of CO2 between the N7 and N8 nitrogen atoms of 7,8-diaminopelargonic acid (DAPA, also called 7,8-diammoniononanoate) to form a ureido ring.
  Evidence for the pathway: by sequence model
Step 2 of 2: Biotin synthase, gene bioB (Csal_1167), UniProt Q1QYD5, EC 2.8.1.6
  (4R,5S)-dethiobiotin + (sulfur carrier)-SH + 2 reduced [2Fe-2S]-[ferredoxin] + 2 S-adenosyl-L-methionine = (sulfur carrier)-H + biotin + 2 5'-deoxyadenosine + 2 L-methionine + 2 oxidized [2Fe-2S]-[ferredoxin] [RHEA:22060]
  Cofactors: [4Fe-4S] cluster, [2Fe-2S] cluster
  Function: Catalyzes the conversion of dethiobiotin (DTB) to biotin by the insertion of a sulfur atom into dethiobiotin via a radical-based mechanism.
  Evidence for the pathway: by sequence model
